Pathway: proteasomal Pup-dependent pathway
Organism: Nocardia farcinica (strain IFM 10152)

Class: Protein degradation

Member: Proteasome-associated ATPase, gene arc (NFA_31800), UniProt Q5YUW4
  Function: ATPase which is responsible for recognizing, binding, unfolding and translocation of pupylated proteins into the bacterial 20S proteasome core particle. May be essential for opening the gate of the 20S proteasome via an interaction with its C-terminus, thereby allowing substrate entry and access to the site of proteolysis. Thus, the C-termini of the proteasomal ATPase may function like a 'key in a lock' to induce gate opening and therefore regulate proteolysis.
  Evidence for the pathway: by sequence model
Member: Pup--protein ligase, gene pafA (NFA_31700), UniProt Q5YUX4, EC 6.3.1.19
  ATP + [prokaryotic ubiquitin-like protein]-L-glutamate + [protein]-L-lysine = ADP + phosphate + N(6)-([prokaryotic ubiquitin-like protein]-gamma-L-glutamyl)-[protein]-L-lysine.
  Function: Catalyzes the covalent attachment of the prokaryotic ubiquitin-like protein modifier Pup to the proteasomal substrate proteins, thereby targeting them for proteasomal degradation. This tagging system is termed pupylation. The ligation reaction involves the side-chain carboxylate of the C-terminal glutamate of Pup and the side-chain amino group of a substrate lysine.
  Evidence for the pathway: by sequence model
Member: Proteasome subunit alpha, gene prcA (NFA_31710), UniProt Q5YUX3
  Regulation: The formation of the proteasomal ATPase ARC-20S proteasome complex, likely via the docking of the C-termini of ARC into the intersubunit pockets in the alpha-rings, may trigger opening of the gate for substrate entry. Interconversion between the open-gate and close-gate conformations leads to a dynamic regulation of the 20S proteasome proteolysis activity.
  Location: Cytoplasm
  Function: Component of the proteasome core, a large protease complex with broad specificity involved in protein degradation.
  Evidence for the pathway: by sequence model
Member: Proteasome subunit beta, gene prcB (NFA_31720), UniProt Q5YUX2, EC 3.4.25.1
  Cleavage of peptide bonds with very broad specificity.
  Regulation: The formation of the proteasomal ATPase ARC-20S proteasome complex, likely via the docking of the C-termini of ARC into the intersubunit pockets in the alpha-rings, may trigger opening of the gate for substrate entry. Interconversion between the open-gate and close-gate conformations leads to a dynamic regulation of the 20S proteasome proteolysis activity.
  Location: Cytoplasm
  Function: Component of the proteasome core, a large protease complex with broad specificity involved in protein degradation.
  Evidence for the pathway: by sequence model
Member: Prokaryotic ubiquitin-like protein Pup, gene pup (NFA_31730), UniProt Q5YUX1
  Function: Protein modifier that is covalently attached to lysine residues of substrate proteins, thereby targeting them for proteasomal degradation. The tagging system is termed pupylation.
  Evidence for the pathway: by sequence model
